Serpina12 (MGI:MGI:1915304)
Organism: Mus musculus
Type: Gene Ontology causal activity model

Annotated activities:
- Serpina12 acts causally upstream of or within negative regulation of lipid biosynthetic process [direct assay: PMID 22837305]
- Serpina12 acts causally upstream of or within positive regulation of phosphatidylinositol 3-kinase/protein kinase B signal transduction [mutant phenotype: PMID 22837305]
- Serpina12 acts causally upstream of or within positive regulation of insulin receptor signaling pathway [mutant phenotype: PMID 22837305]
- Serpina12 acts causally upstream of or within regulation of cholesterol metabolic process [mutant phenotype: PMID 22837305]
- Serpina12 acts causally upstream of or within negative regulation of gluconeogenesis [direct assay: PMID 22837305]
- Serpina12 acts causally upstream of or within regulation of triglyceride metabolic process [mutant phenotype: PMID 22837305]
- Serpina12 has protein binding; input Hspa5 [physical interaction: PMID 22837305]
Other statements:
- Serpina12 (located in extracellular region (part of serum)) [direct assay: PMID 22837305]
- Serpina12 (located in plasma membrane (part of liver)) [direct assay: PMID 22837305]